The Trypanosoma P166 Protein (P166) Family (TC 9.B.439)

Transporter Classification Database family. Class 9: Incompletely Characterized Transport Systems; subclass 9.B: Putative transport proteins.

The Trypanosoma P166 Protein (P166) Family The protist parasite Trypanosoma brucei has a single mitochondrion with a single unit genome termed kinetoplast DNA (kDNA). Faithfull segregation of replicated kDNA is ensured by a complicated structure termed tripartite attachment complex (TAC). TAC physically links the basal body of the flagellum with the kDNA spanning the two mitochondrial membranes. Schimanski et al. 2022 characterized p166 as the only known TAC subunit that is anchored in the inner membrane. Its C-terminal transmembrane domain separates the protein into a large N-terminal region that interacts with the kDNA-localized TAC102 and a 34 aa C-tail that binds to the intermembrane space-exposed loop of the integral outer membrane protein TAC60. Whereas the outer membrane region requires four essential subunits for proper TAC function, the inner membrane integral p166, via its interaction with TAC60 and TAC102, would theoretically suffice to bridge the distance between the OM and the kDNA. However, non-functional p166 lacking the C-terminal 34 aa still localizes to the TAC region. This suggests the existence of additional TAC-associated proteins which loosely bind to non-functional p166 lacking the C-terminal 34 aa and keep it at the TAC. Binding of full length p166 to these TAC-associated proteins alone would not be sufficient to withstand the mechanical load imposed by the segregating basal bodies (Schimanski et al. 2022).